# VAV vCCI to CCR signaling
KEGG network element N01182, Homo sapiens
Type: Pathogen

[Definition]
vCCI -| (CCL5,CCL11,CCL13)

[Steps]
1) vCCI inhibits (CCL5,CCL11,CCL13).

[Perturbants]
- K23381 (vCCI)  vCCI; Poxvirus chemokine inhibitor

[Genes]
- CCL5; C-C motif chemokine ligand 5 (GeneID 6352)
- CCL11; C-C motif chemokine ligand 11 (GeneID 6356)
- CCL13; C-C motif chemokine ligand 13 (GeneID 6357)

[Network maps]
- Cytokine-cytokine receptor interaction (viruses) (nt06150)

[Pathways]
- Viral protein interaction with cytokine and cytokine receptor (hsa04061)

[Diseases]
- Smallpox (H00372)

[References]
- Smith CA et al. Poxvirus genomes encode a secreted, soluble protein that preferentially inhibits beta chemokine activity yet lacks sequence homology to known chemokine receptors. Virology 236:316-27 (1997) PMID:9325239
